# ATP synthesis
Organism: Homo sapiens
Source: UniProt keyword, keyword

Members (16):
1. ATP5F1A, ATP5F1B, ATP5F1C, ATP5F1D, ATP5F1E, ATP5F1EP2, ATP5ME, ATP5MF, ATP5MG, ATP5MGL, ATP5PO, DMAC2L, DNAJC30, MT-ATP6, MT-ATP8, UQCC3